1-deoxy-D-xylulose 5-phosphate biosynthesis in Ruegeria pomeroyi (strain ATCC 700808 / DSM 15171 / DSS-3) (Silicibacter pomeroyi)

Class: Metabolic intermediate biosynthesis

Sub-pathway: 1-deoxy-D-xylulose 5-phosphate from D-glyceraldehyde 3-phosphate and pyruvate
Step 1 of 1: 1-deoxy-D-xylulose-5-phosphate synthase, gene dxs (SPO0247), UniProt Q5LX42, EC 2.2.1.7
  D-glyceraldehyde 3-phosphate + pyruvate + H(+) = 1-deoxy-D-xylulose 5-phosphate + CO2 [RHEA:12605]
  Cofactors: Mg(2+), thiamine diphosphate
  Evidence for the pathway: by sequence model
